Pathway figure: Integrin A4 up-regulation activates the hedgehog pathway to promote arsenic and benzopyrene co-exposure-induced cancer stem cell-like property and tumorigenesis
Paper: Integrin α4 up-regulation activates the hedgehog pathway to promote arsenic and benzo[α]pyrene co-exposure-induced cancer stem cell-like property and tumorigenesis. Jie Xie, et al. Cancer Lett. ;493:143-155. PMC9083130, F7
Candidate Homo sapiens genes, from OCR of the figure and alias matching: ITGA4, SUFU, GLI1
Candidate Mus musculus genes, from OCR of the figure and alias matching: Itga4, Sufu, Gli1

Caption: A schematic summary of how arsenic and BaP co-exposure increases cancer stem cell-like property and enhances tumorigenesis.
